Possible Homo sapiens genes, matched automatically to the figure's text: MTOR, EGFR, APC, CTNNB1, ACLY, VIT

Caption: The Wnt/β-Catenin pathway is important in development and in the maintenance and proliferation of epithelial stem cells. In this review, we propose a model wherein Adenomatous polyposis coli (APC), most likely through the Wnt/β-catenin pathway, modulates the expression of MPC1 and MPC2 to alter the cellular metabolic program. This metabolic program then profoundly impacts cell fate, perhaps through feedback regulation on the Wnt/β-Catenin pathway itself. Targets of the Wnt/β-Catenin pathway are also up-regulated in response to fatty acids, possibly through PPARδ-driven gene expression.Potential mechanisms underlying the effects of metabolic program on gene expression and stemness are depicted. Differential redox balance in the cytosol and mitochondria is influenced by the flux of glycolysis, lactate production, pyruvate oxidation and fatty acid oxidation. Redox balance could act through various pathways to modulate gene expression related to stem cell homeostasis. Finally, MPC inhibition also could impair differentiation through epigenetic modifications as MPC deletion decreased H3K4, H3K9 and H3K27 histone acetylation marks. This observation could be explained by a depleted cytosolic acetyl-CoA pool through the reduction of its precursor, citrate, as a result of limited mitochondrial pyruvate. Transporters and enzymes are shown in rounded boxes; transcriptional regulation is depicted by blue arrows; possible relationships are shown in dashed lines; metabolites and histone modifications are shown in regular type.
Paper: The force is strong with this one: Metabolism (over)powers stem cell fate. Peng Wei, et al. Trends Cell Biol. 2018 Jul;28(7):551-559. PMC6005741, F1
Pathway figure: The force is strong with this one: Metabolism (over)powers stem cell fate
